Methacholine Chloride
organism not stated, Comparative Toxicogenomics Database, MeSH D016210

Effects on cell and tissue processes:
- Methacholine Chloride results in increased vasodilation, in Blood Vessels (PMID 7596136)
